Relations of Homo sapiens PAX1 in Comparative Toxicogenomics Database, through Pathway Commons
Pathway Commons computed the links between genes from records about chemicals. Many just mean that two genes share a chemical or a treatment in the cited papers.

PAX1 has its expression controlled by NOG [PMID 27188386].
PAX1 is affected by Arsenic [PMID 25304211]; CGP 52608 [PMID 28238834]; aldehyde [PMID 25014914]; arsenite(3-) [PMID 23974009]; benzo[a]pyrene [PMID 27901495]; butanal [PMID 26079696]; calcitriol [PMID 21592394]; dorsomorphin [PMID 27188386]; endosulfan [PMID 26615145]; malathion [PMID 32069766]; nickel atom [PMID 25583101]; paracetamol [PMID 22230336]; pentanal [PMID 26079696]; propanal [PMID 26079696]; sodium arsenite [PMID 28589171]; testosterone [PMID 21592394]; valproic acid [PMID 23179753, 24383497, 26272509, 27188386].
PAX1 is in a complex with RORA.